MNXR160526: Phosphatidyl ethanolamine phospholipaseC(C18:1,C18:2)

Reaction: Diacylglycerol(plasmodium,C18:1,C18:2) (MNXM1092776) + phosphoethanolamine (MNXM187) = Phosphatidyl ethanolamine(plasmodium,C18:1,C18:2) (MNXM1093926) + H2O (WATER)
Not balanced or not checked.
Compounds:
- Diacylglycerol(plasmodium,C18:1,C18:2) (MNXM1092776; biggM:dag_pf_18_1_18_2)
- phosphoethanolamine (MNXM187; chebi:58190), C2H7NO4P, charge -1, SMILES [NH3+]CCOP(=O)([O-])[O-]
- Phosphatidyl ethanolamine(plasmodium,C18:1,C18:2) (MNXM1093926; biggM:pe_pf_18_1_18_2)
- H2O (WATER; mnx:WATER), H2O, charge 0, SMILES [H]O[H]

The same reaction in each source database:
- BiGG PEPLC_18_1_18_2 (Phosphatidyl ethanolamine phospholipaseC(C18:1,C18:2)): H+ + Ethanolamine phosphate C2H7NO4P + Diacylglycerol(plasmodium,C18:1,C18:2) = H2O H2O + Phosphatidyl ethanolamine(plasmodium,C18:1,C18:2)
